Vanillate degradation in an organism that the file does not name
Subsystem of OptFlux repository model iMA871, a genome-scale metabolic model of an organism that the file does not name. It holds 2 reactions and 2 genes.

1. vanillate decarboxylase
   Vanillate_C8H8O4 → Guaiacol_C7H8O2 + CO2_CO2  (cytoplasm)

2. S-adenosyl-L-methionine:catechol O-methyltransferase, EC 2.1.1.6
   Oxygen_O2 + NADPH_C21H30N7O17P3 + Guaiacol_C7H8O2 ⇌ H2O_H2O + Formaldehyde_CH2O + NADP(+)_C21H28N7O17P3 + Catechol_C6H6O2  (cytoplasm)
   Genes: g190631 or g40535

Genes: g190631, g40535